Pathway figure: BMP signaling in the development and regeneration of tooth roots: from mechanisms to applications
Paper: BMP signaling in the development and regeneration of tooth roots: from mechanisms to applications. Cangwei Liu, et al. Front Cell Dev Biol. 2023;11:1272201. PMC10540449, F1
Automatic matches of the figure's words to Homo sapiens gene names (unchecked): TAB1, XIAP, ATF2, SMAD5, SMAD1, SMAD9, SMAD4, SMAD6, SMAD7

Caption: The schematic of the bone morphogenetic protein (BMP) signaling pathway. Created with BioRender.com. Initially, BMP ligands bind to type II receptors (BMPR2/ACVR2A/ACVR2B), which in turn recruit and phosphorylate type I receptors (BMPR1A/BMPR1B/ACVR1/ACVRL1). This phosphorylation event leads to the activation of SMAD1/5/9 proteins, which then form a complex with the common SMAD (SMAD4) and transduce signals to the nucleus, modulating the expression of downstream target genes, including Id1 and Id2. Extracellular antagonist Noggin suppresses BMP signaling by inhibiting the binding of BMP ligands with their corresponding receptors. Additionally, inhibitory SMAD6 and SMAD7 prevent the phosphorylation and nuclear translocation of SMAD1/5/9 proteins. Furthermore, noncanonical BMP signaling transduces through phosphorylated TAK1 (pTAK1). BMPRI interacts with the TAK1-TAB1 complex via X-linked inhibitor of apoptosis (XIAP), leading to the phosphorylation and activation of downstream mitogen-activated protein kinases (MAPKs), including p38, ERK1/2, and JNK. Consequently, these activated kinases translocate to the nucleus, where they phosphorylate and activate ATF2, c-JUN, and c-FOS, thus regulating the transcription of downstream target genes.
